ModelSEED biochemistry: EC 2.4.1 (part 11 of 14)

1594 reactions.

xyloglucan:xyloglucosyl transferase (rxn17560): Acceptor-Xyloglucans + Donor-Xyloglucans <=> Accep-Xyloglucan-With-Xyloglucanyl-Segs + Donor-Xyloglucan-Cleaved-Xyloglucanyls. EC 2.4.1.207; MetaCyc 2.4.1.207-RXN; also called endo-xyloglucan transferase; xyloglucan endotransglycosylase; xyloglucan:xyloglucan xyloglucanotransferase; not balanced as written (CPDFORMERROR)
UDP-glucose:1,2-diacyl-3-O-(alpha-D-glucopyranosyl)-sn-glycerol (1->2) glucosyltransferase (rxn06869): UDP-glucose + 1,2-Diacyl-3-O-(alpha-D-glucopyranosyl)-sn-glycerol <=> UDP + H+ + Glcalpha1->2Glcalpha1->3acyl2Gro. EC 2.4.1.208; KEGG R05164; Rhea 19165, 19166, 19167, 19168; also called (1->2) glucosyltransferase; UDP-glucose:1,2-diacyl-3-O-(alpha-D-glucopyranosyl)-sn-glycerol
UDP-glucose:1,2-diacyl-3-O-(alpha-D-glucopyranosyl)-sn-glycerol (1->2) glucosyltransferase (rxn17561): 12-DIACYL-3-O-ALPHA-D-GLUCOPYRANOSYL- + UDP-GLUCOSE <=> UDP + H+ + 12-DIACYL-3-O-ALPHA-D-GLUCOPYRANOSYL1. EC 2.4.1.208; MetaCyc 2.4.1.208-RXN; also called DGlcDAG synthase; MGlcDAG (1->2) glucosyltransferase; UDP-glucose:1,2-diacyl-3-O-(alpha-D-glucopyranosyl)-sn-glycerol 2-glucosyltransferase; diglucosyl diacylglycerol synthase
unnamed reaction (rxn46305): UDP-glucose + 1,2-Diacyl-3-O-(alpha-D-glucopyranosyl)-sn-glycerol <=> UDP + H+ + 12-DIACYL-3-O-ALPHA-D-GLUCOPYRANOSYL1. EC 2.4.1.208; MetaCyc 2.4.1.208-RXN
UDPglucose:cis-p-coumarate beta-D-glucosyltransferase (rxn06897): UDP-glucose + cis-p-Coumarate => UDP + H+ + 4'-O-beta-D-Glucosyl-cis-p-coumarate. EC 2.4.1.209; dG'0 -18.4 +/- 0.5 kcal/mol (eQuilibrator); KEGG R05324; MetaCyc 2.4.1.209-RXN; Rhea 13129, 13130, 13131, 13132; also called UDP-glucose:cis-p-coumarate beta-D-glucosyltransferase; cis-p-coumarate glucosyltransferase
UDP-glucose:cis-p-coumarate beta-D-glucosyltransferase (rxn17562): cis-p-Coumarate + UDP-GLUCOSE => UDP + H+ + 4'-O-beta-D-Glucosyl-cis-p-coumarate. EC 2.4.1.209; dG'0 -19.1 +/- 0.4 kcal/mol (eQuilibrator); MetaCyc 2.4.1.209-RXN; also called cis-p-coumarate glucosyltransferase
unnamed reaction (rxn41640): UDP + H+ => UDP-glucose + cis-p-Coumarate. EC 2.4.1.209; MetaCyc 2.4.1.209-RXN; not balanced as written (MI:C:-15/H:-17/O:-8|CI:1)
UDP-glucose:limonin glucosyltransferase (rxn06898): H2O + UDP-glucose + Evodin => UDP + 2 H+ + Glucosyl-limonin. EC 2.4.1.210; KEGG R05325; MetaCyc 2.4.1.210-RXN; Rhea 11256, 11257, 11258, 11259; also called Uridine diphosphoglucose-limonoid glucosyltransferase; limonoid glucosyltransferase; uridine diphosphoglucose-limonoid glucosyltransferase
UDP-glucose:limonoate-A-ring-lactone glucosyltransferase (rxn14140): UDP-glucose + Limonoate A-ring-lactone <=> UDP + H+ + Glucosyl-limonin. EC 2.4.1.210; KEGG R08859
limonoid glucosyltransferase (rxn17563): H2O + Evodin + UDP-GLUCOSE => UDP + 2 H+ + Glucosyl-limonin. EC 2.4.1.210; MetaCyc 2.4.1.210-RXN; also called UDP-glucose:limonin glucosyltransferase; uridine diphosphoglucose-limonoid glucosyltransferase
limonoid glucosyltransferase (rxn35666): H2O + UDP-glucose + Evodin => UDP + 2 H+ + Glucosyl-limonin. EC 2.4.1.210; KEGG R05325; MetaCyc 2.4.1.210-RXN; Rhea 11256, 11257, 11258, 11259; also called UDP-glucose:limonin glucosyltransferase; Uridine diphosphoglucose-limonoid glucosyltransferase; uridine diphosphoglucose-limonoid glucosyltransferase; obsolete duplicate of rxn06898
unnamed reaction (rxn47909): UDP + H+ => H2O + UDP-glucose + Evodin. EC 2.4.1.210; MetaCyc 2.4.1.210-RXN; not balanced as written (MI:C:-32/H:-42/O:-14)
beta-D-Galactopyranosyl-(13)-N-acetyl-D-hexosamine:phosphate galactosyltransferase (rxn03634): Phosphate + Lacto-N-biose <=> N-Acetyl-D-glucosamine + D-Galactose 1-phosphate. EC 2.4.1.211; KEGG R05326, R06057; MetaCyc 2.4.1.211-RXN; Rhea 20285, 20286, 20287, 20288; also called beta-D-Galactopyranosyl-(13)-N-acetyl-D-hexosamine:phosphate; beta-D-galactopyranosyl-(1->3)-N-acetyl-D-hexosamine:phosphate galactosyltransferase
beta-D-galactopyranosyl-(1->3)-N-acetyl-D-hexosamine:phosphate (rxn07024): Phosphate => N-Acetyl-D-glucosamine + D-Galactose 1-phosphate. EC 2.4.1.211; also called galactosyltransferase; not balanced as written (MI:C:14/H:25/N:1/O:11)
beta-D-galactopyranosyl-(1->3)-N-acetyl-D-hexosamine:phosphate galactosyltransferase (rxn15537): Phosphate + Lacto-N-biose <=> D-Galactose 1-phosphate + N-Acetyl-beta-D-glucosamine. EC 2.4.1.211; KEGG R05326, R06057; MetaCyc 2.4.1.211-RXN; also called 1,3-beta-galactosyl-N-acetylhexosamine phosphorylase; LNBP; beta-D-Galactopyranosyl-(13)-N-acetyl-D-hexosamine:phosphate galactosyltransferase; galacto-N-biose phosphorylase
rxn06899 (rxn06899): UDP [inside] + Hyaluronate [inside] => UDP-N-acetylglucosamine [inside] + UDPglucuronate [outside]. EC 2.4.1.212; not balanced as written (MI:C:-9/H:-11/N:-2/O:-11/P:-2|CI:1)
R05327 (rxn15538): H2O + UDP-N-acetylglucosamine + UDPglucuronate => 2 UDP + 2 H+ + Hyaluronate. EC 2.4.1.212; KEGG R05327, R06068
hyaluronan synthase (rxn17565): UDPglucuronate + Hyaluronan-NAc-glucosaminide <=> UDP + Hyaluronan-glucuronate-terminal. EC 2.4.1.212; MetaCyc 2.4.1.212-RXN; also called Alternating UDP-alpha-N-acetyl-D-glucosamine:beta-D-glucuronosyl-(1->3)-[nascent hyaluronan] 4-N-acetyl-beta-D-glucosaminyltransferase and UDP-alpha-D-glucuronate:N-acetyl-beta-D-glucosaminyl-(1->4)-[nascent hyaluronan] 3-beta-D-glucuronosyltransferase; seHAS; spHAS; not balanced as written (MI:C:-7/H:-12/N:-1/O:-6|CI:-1)
hyaluronan synthase (rxn22002): UDP-N-acetylglucosamine + Hyaluronan-glucuronate-terminal <=> UDP + Hyaluronan-NAc-glucosaminide. EC 2.4.1.212; MetaCyc RXN-11627; also called Alternating UDP-alpha-N-acetyl-D-glucosamine:beta-D-glucuronosyl-(1->3)-[nascent hyaluronan] 4-N-acetyl-beta-D-glucosaminyltransferase and UDP-alpha-D-glucuronate:N-acetyl-beta-D-glucosaminyl-(1->4)-[nascent hyaluronan] 3-beta-D-glucuronosyltransferase; seHAS; spHAS; not balanced as written (MI:C:-7/H:-10/O:-5)
ADP-glucose:sn-glycerol-3-phosphate 2-b-D-glucosyltransferase (rxn03635): Glycerol-3-phosphate + ADPglucose <=> ADP + H+ + 2-(beta-D-Glucosyl)-sn-glycerol 3-phosphate. EC 2.4.1.213; dG'0 1.1 +/- 0.8 kcal/mol (eQuilibrator); KEGG R05328; MetaCyc 2.4.1.213-RXN; also called ADP-glucose:sn-glycerol-3-phosphate 2-beta-D-glucosyltransferase; GG-phosphate synthase; GGPS; Glucosyl-glycerol-phosphate synthase
unnamed reaction (rxn41581): Glycerol-3-phosphate + ADPglucose <=> ADP + H+ + 2-O-(alpha-D-glucopyranosyl)-sn-glycerol 3-phosphate. EC 2.4.1.213; dG'0 1.1 +/- 0.8 kcal/mol (eQuilibrator); MetaCyc 2.4.1.213-RXN; Rhea 12881, 12882, 12883, 12884
GDP-L-Fuc:N-acetyl-beta-D-glucosaminide alpha1,3-fucosyltransferase (rxn17566): GDP-beta-L-fucose + GnGn-GP <=> GDP + 2 H+ + N(4)-{N-acetyl-beta-D-glucosaminyl-(1,2)-alpha-D-mannosyl-(1,3)-[N-acetyl-beta-D-glucosaminyl-(1,2)-alpha-D-mannosyl-(1,6)]-beta-D-mannosyl-(1,4)-N-acetyl-beta-D-glucosaminyl-(1,4)-[alpha-L-fucosyl-(1,3)]-N-acetyl-beta-D-glucosaminyl}asparagine. EC 2.4.1.214; MetaCyc 2.4.1.214-RXN; also called GDP-L-Fuc:Asn-linked GlcNAc alpha1,3-fucosyltransferase; GDP-fucose:beta-N-acetylglucosamine (Fuc to (Fucalpha1->6GlcNAc)-Asn-peptide) alpha1->3-fucosyltransferase; glycoprotein 3-alpha-L-fucosyltransferase; not balanced as written (MI:O:-1/R:2|CI:2)
GDP-L-Fuc:N-acetyl-beta-D-glucosaminide alpha 1,3-fucosyltransferase (rxn27514): GUANOSINE_DIPHOSPHATE_FUCOSE + GnGn-GP <=> GDP + 2 H+ + N(4)-{N-acetyl-beta-D-glucosaminyl-(1,2)-alpha-D-mannosyl-(1,3)-[N-acetyl-beta-D-glucosaminyl-(1,2)-alpha-D-mannosyl-(1,6)]-beta-D-mannosyl-(1,4)-N-acetyl-beta-D-glucosaminyl-(1,4)-[alpha-L-fucosyl-(1,3)]-N-acetyl-beta-D-glucosaminyl}asparagine. EC 2.4.1.214, 2.4.1.214-; also called Asn-peptide) alpha-1->3-fucosyltransferase; GDP-L-Fuc:Asn-linked GlcNAc alpha-1,3-fucosyltransferase; GDP-fucose:beta-N-acetylglucosamine (Fuc to (Fuc-alpha-1->6-GlcNAc)-; Glycoprotein 3-alpha-L-fucosyltransferase; not balanced as written (MI:O:-1/R:2|CI:2)
2.4.1.214-RXN (rxn30575): GUANOSINE_DIPHOSPHATE_FUCOSE + GnGn-GP <=> GDP + 2 H+ + N(4)-{N-acetyl-beta-D-glucosaminyl-(1,2)-alpha-D-mannosyl-(1,3)-[N-acetyl-beta-D-glucosaminyl-(1,2)-alpha-D-mannosyl-(1,6)]-beta-D-mannosyl-(1,4)-N-acetyl-beta-D-glucosaminyl-(1,4)-[alpha-L-fucosyl-(1,3)]-N-acetyl-beta-D-glucosaminyl}asparagine. EC 2.4.1.214, 2.4.1.214-; also called Asn-peptide) alpha-1->3-fucosyltransferase; GDP-L-Fuc:Asn-linked GlcNAc alpha-1,3-fucosyltransferase; GDP-L-Fuc:N-acetyl-beta-D-glucosaminide alpha 1,3-fucosyltransferase; GDP-fucose:beta-N-acetylglucosamine (Fuc to (Fuc-alpha-1->6-GlcNAc)-; not balanced as written (MI:O:-1/R:2|CI:2); obsolete duplicate of rxn27514
UDP-glucose:hydroquinone-O-b-D-glucosyltransferase (rxn31713): GDP-L-fucose + (GlcNAc)4(Man)3(Asn)1 <=> GDP + (GlcNAc)4(LFuc)1(Man)3(Asn)1. EC 2.4.1.214; KEGG R06015; not balanced as written (CPDFORMERROR)
unnamed reaction (rxn42353): GDP-beta-L-fucose + GnGnX-GP <=> GDP + H+ + N4-N-ACETYL-BETA-D-GLUCOSAMINYL-XF. EC 2.4.1.214; MetaCyc RXN-19009
UDP-glucose:cis-zeatin O-beta-D-glucosyltransferase (rxn05022): UDP-glucose + cis-Zeatin <=> UDP + H+ + cis-Zeatin-O-glucoside. EC 2.4.1.215; dG'0 -3.0 +/- 0.6 kcal/mol (eQuilibrator); KEGG R07260; MetaCyc RXN-4735; Rhea 20681, 20682, 20683, 20684; also called cis-zeatin O-beta-D-glucosyltransferase
UDP-glucose:cis-zeatin O-beta-D-glucosyltransferase (rxn24002): cis-Zeatin + UDP-GLUCOSE <=> UDP + H+ + cis-Zeatin-O-glucoside. EC 2.4.1.215; dG'0 -3.6 +/- 0.5 kcal/mol (eQuilibrator); MetaCyc RXN-4735; also called cis-zeatin O-beta-D-glucosyltransferase
RXN-4735.n (rxn28301): cis-Zeatin + UDP-GLUCOSE <=> UDP + H+ + cis-Zeatin-O-glucoside. EC 2.4.1.215; dG'0 -3.6 +/- 0.5 kcal/mol (eQuilibrator); MetaCyc RXN-4735; also called UDP-glucose:cis-zeatin O-beta-D-glucosyltransferase; cis-zeatin O-beta-D-glucosyltransferase; obsolete duplicate of rxn24002, rxn38378
RXN-4735.n.araexp.CPD-12575 (rxn37778): UDP-glucose + cis-Zeatin <=> UDP + H+ + cis-Zeatin-O-glucoside. EC 2.4.1.215; dG'0 -3.0 +/- 0.6 kcal/mol (eQuilibrator); KEGG R07260; MetaCyc RXN-4735; Rhea 20681, 20682, 20683, 20684; also called UDP-glucose:cis-zeatin O-beta-D-glucosyltransferase; cis-zeatin O-beta-D-glucosyltransferase; obsolete duplicate of rxn05022, rxn38379
RXN-4735.e (rxn38378): cis-Zeatin + UDP-GLUCOSE <=> UDP + H+ + cis-Zeatin-O-glucoside. EC 2.4.1.215; dG'0 -3.6 +/- 0.5 kcal/mol (eQuilibrator); MetaCyc RXN-4735; also called UDP-glucose:cis-zeatin O-beta-D-glucosyltransferase; cis-zeatin O-beta-D-glucosyltransferase; obsolete duplicate of rxn24002, rxn28301
RXN-4735.e.maizeexp.CPD-12575 (rxn38379): UDP-glucose + cis-Zeatin <=> UDP + H+ + cis-Zeatin-O-glucoside. EC 2.4.1.215; dG'0 -3.0 +/- 0.6 kcal/mol (eQuilibrator); KEGG R07260; MetaCyc RXN-4735; Rhea 20681, 20682, 20683, 20684; also called UDP-glucose:cis-zeatin O-beta-D-glucosyltransferase; cis-zeatin O-beta-D-glucosyltransferase; obsolete duplicate of rxn05022, rxn37778
trehalose 6-phosphate:phosphate b-D-glucosyltransferase (rxn04020): Phosphate + Trehalose 6-phosphate <=> D-glucose-6-phosphate + beta-D-Glucose 1-phosphate. EC 2.4.1.216; dG'0 2.2 +/- 0.1 kcal/mol (openTECR); KEGG R05767, R06044; Rhea 20864, 20865, 20866, 20867; also called trehalose 6-phosphate:phosphate beta-D-glucosyltransferase
trehalose 6-phosphate:phosphate beta-D-glucosyltransferase (rxn07018): Phosphate => D-glucose-6-phosphate + beta-D-Glucose 1-phosphate. EC 2.4.1.216; not balanced as written (MI:C:12/H:21/O:14/P:1|CI:-2)
trehalose 6-phosphate:phosphate b-D-glucosyltransferase (rxn15550): Phosphate + Trehalose 6-phosphate <=> beta-D-Glucose 1-phosphate + alpha-D-Glucose 6-phosphate. EC 2.4.1.216; dG'0 2.2 +/- 0.1 kcal/mol (openTECR); KEGG R05767, R06044; also called trehalose 6-phosphate:phosphate beta-D-glucosyltransferase
trehalose 6-phosphate:phosphate beta-D-glucosyltransferase (rxn15551): Phosphate + Trehalose 6-phosphate <=> beta-D-Glucose 1-phosphate + beta-D-Glucose 6-phosphate. EC 2.4.1.216; dG'0 2.2 +/- 0.1 kcal/mol (openTECR); KEGG R06044; MetaCyc 2.4.1.216-RXN; also called alpha,alpha-trehalose 6-phosphate:phosphate beta-D-glucosyltransferase; trehalose 6-phosphate phosphorylase
GDP-mannose:3-phosphoglycerate 3-a-D-mannosyltransferase (rxn04021): GDP-mannose + 3-Phosphoglycerate <=> GDP + H+ + 2-(alpha-D-Mannosyl)-3-phosphoglycerate. EC 2.4.1.217; KEGG R05768; MetaCyc 2.4.1.217-RXN; Rhea 13537, 13538, 13539, 13540; also called GDP-mannose:3-phospho-D-glycerate 3-alpha-D-mannosyltransferase; GDP-mannose:3-phosphoglycerate 3-alpha-D-mannosyltransferase; MPG synthase; mannosyl-3-phosphoglycerate synthase
UDP-glucose:hydroquinone-O-b-D-glucosyltransferase (rxn04022): UDP-glucose + Quinol => UDP + H+ + Ursin. EC 2.4.1.218; dG'0 -18.4 +/- 0.5 kcal/mol (eQuilibrator); KEGG R05769; MetaCyc 2.4.1.218-RXN; Rhea 12560, 12561, 12562, 12563; also called UDP-glucose:hydroquinone-O-beta-D-glucosyltransferase; arbutin synthase; hydroquinone glucosyltransferase; hydroquinone:O-glucosyltransferase
hydroquinone glucosyltransferase (rxn17567): Quinol + UDP-GLUCOSE => UDP + H+ + Ursin. EC 2.4.1.218; dG'0 -19.1 +/- 0.4 kcal/mol (eQuilibrator); MetaCyc 2.4.1.218-RXN; also called UDP-glucose:hydroquinone-O-beta-D-glucosyltransferase; arbutin synthase; hydroquinone:O-glucosyltransferase
UDP-glucose:vomilenine 21-O-beta-D-glucosyltransferase (rxn04112): UDP-glucose + Vomilenine <=> UDP + H+ + Raucaffricine. EC 2.4.1.219; KEGG R05882; MetaCyc 2.4.1.219-RXN; Rhea 19385, 19386, 19387, 19388; also called UDPG:vomilenine 21-beta-D-glucosyltransferase; vomilenine glucosyltransferase
UDPG:vomilenine 21-beta-D-glucosyltransferase (rxn17568): Vomilenine + UDP-GLUCOSE <=> UDP + H+ + Raucaffricine. EC 2.4.1.219; MetaCyc 2.4.1.219-RXN; also called UDP-glucose:vomilenine 21-O-beta-D-glucosyltransferase; vomilenine glucosyltransferase
R06048 (rxn04131): UDP-glucose + Indoxyl => UDP + H+ + Indican. EC 2.4.1.220; dG'0 -18.4 +/- 0.5 kcal/mol (eQuilibrator); KEGG R06048; MetaCyc 2.4.1.220-RXN; Rhea 12004, 12005, 12006, 12007; also called UDP-glucose:indoxyl 3-O-beta-D-glucosyltransferase; indoxyl-UDPG glucosyltransferase; indoxyl-UDPG-glucosyltransferase
indoxyl-UDPG glucosyltransferase (rxn17569): Indoxyl + UDP-GLUCOSE => UDP + H+ + Indican. EC 2.4.1.220; dG'0 -19.1 +/- 0.4 kcal/mol (eQuilibrator); MetaCyc 2.4.1.220-RXN; also called UDP-glucose:indoxyl 3-O-beta-D-glucosyltransferase; indoxyl-UDPG-glucosyltransferase
GDP-fucose:polypeptide fucosyltransferase (rxn17570): GDP-beta-L-fucose + Protein-Serines <=> GDP + H+ + L-fucose-protein-serine. EC 2.4.1.221; MetaCyc 2.4.1.221-RXN; also called GDP-L-fucose:polypeptide fucosyltransferase; GDP-beta-L-fucose:polypeptide O-alpha-L-fucosyltransferase; GDP-fucose protein O-fucosyltransferase; peptide-O-fucosyltransferase
unnamed reaction (rxn46155): GDP-beta-L-fucose + Protein-L-serines <=> GDP + H+ + L-fucose-protein-serine. EC 2.4.1.221; MetaCyc 2.4.1.221-RXN
UDP-D-GlcNAc:O-L-fucosylpeptide 3-beta-N-acetyl-D-glucosaminyltransferase (rxn17571): UDP-N-acetylglucosamine + fucosylated-protein <=> UDP + GlcNac-fucosylated-proteins. EC 2.4.1.222; MetaCyc 2.4.1.222-RXN; also called O-fucosylpeptide 3-beta-N-acetylglucosaminyltransferase; O-fucosylpeptide beta-1,3-N-acetylglucosaminyltransferase; not balanced as written (CPDFORMERROR)
UDP-N-acetyl-D-glucosamine:beta-D-glucuronosyl-(1->3)-beta-D-galactosyl-(1->3)-beta-D-galactosyl-(1->4)-beta-D-xylosyl-proteoglycan (rxn07268): UDP-N-acetylglucosamine + beta-D-Glucuronyl-1,3-D-galactosylproteoglycan <=> UDP + H+ + alpha-N-Acetyl-D-glucosaminyl-(1->4)-beta-D-glucuronosyl-(1->3)- beta-D-galactosyl-(1->3)-beta-D-galactosyl-(1->4)-beta-D- xylosylproteoglycan. EC 2.4.1.223; KEGG R07397; also called 4IV-alpha-N-acetyl-D-glucosaminyltransferase; UDP-N-acetyl-D-glucosamine:beta-D-glucuronosyl-(1->3)-beta-D-; galactosyl-(1->3)-beta-D-galactosyl-(1->4)-beta-D-xylosyl-; proteoglycan
glucuronyl-galactosyl-proteoglycan 4-alpha-N-acetylglucosaminyltransferase (rxn17572): UDP-N-acetylglucosamine + GlcA-Gal-Gal-Xyl-Proteins <=> UDP + H+ + GlcNAc-GlcA-Gal-Gal-Xyl-Protein. EC 2.4.1.223; MetaCyc 2.4.1.223-RXN; also called UDP-N-acetyl-D-glucosamine:beta-D-glucuronosyl-(1->3)-beta-D-galactosyl-(1->3)-beta-D-galactosyl-(1->4)-beta-D-xylosyl-proteoglycan 4IV-alpha-N-acetyl-D-glucosaminyltransferase; alpha-N-acetylglucosaminyltransferase I; alpha1,4-N-acetylglucosaminyltransferase; glucuronosylgalactosyl-proteoglycan 4-alpha-N-acetylglucosaminyltransferase
2.4.1.223-RXN.e (rxn27515): UDP-N-acetylglucosamine + GlcA-Gal-Gal-Xyl-Proteins <=> UDP + H+ + GlcNAc-GlcA-Gal-Gal-Xyl-Protein. EC 2.4.1.223; MetaCyc 2.4.1.223-RXN; also called UDP-N-acetyl-D-glucosamine:beta-D-glucuronosyl-(1->3)-beta-D-galactosyl-(1->3)-beta-D-galactosyl-(1->4)-beta-D-xylosyl-proteoglycan 4IV-alpha-N-acetyl-D-glucosaminyltransferase; alpha-N-acetylglucosaminyltransferase I; alpha1,4-N-acetylglucosaminyltransferase; glucuronosylgalactosyl-proteoglycan 4-alpha-N-acetylglucosaminyltransferase; obsolete duplicate of rxn17572
UDP-N-acetyl-D-glucosamine:beta-D-glucuronosyl-(1->4)-N-acetyl-alpha-D-glucosaminyl-proteoglycan 4-alpha-N-acetylglucosaminyltransferase (rxn07239): UDP-N-acetylglucosamine + beta-D-Glucuronosyl-(1->4)-N-acetyl-alpha-D-glucosaminylproteoglycan <=> UDP + H+ + N-Acetyl-alpha-D-glucosaminyl-(1->4)-beta-D-glucuronosyl-(1->4)-N- acetyl-alpha-D-glucosaminylproteoglycan. EC 2.4.1.224; KEGG R07334; also called 4-alpha-N-acetylglucosaminyltransferase; UDP-N-acetyl-D-glucosamine:beta-D-glucuronosyl-(1->4)-N-acetyl-; alpha-D-glucosaminyl-proteoglycan
alpha-N-acetylglucosaminyltransferase II glucuronyl-N-acetylglucosaminylproteoglycan alpha-1,4-N-acetylglucosaminyltransferase (rxn17573): UDP-N-acetylglucosamine + Heparan-glucuronate-terminal <=> UDP + H+ + Heparan-NAc-glucosaminide. EC 2.4.1.224; MetaCyc 2.4.1.224-RXN; also called UDP-N-acetyl-D-glucosamine:beta-D-glucuronosyl-(1->4)-N-acetyl-alpha-D-glucosaminyl-proteoglycan 4-alpha-N-acetylglucosaminyltransferase; glucuronosyl-N-acetylglucosaminyl-proteoglycan 4-alpha-N-acetylglucosaminyltransferase; not balanced as written (MI:C:-7/H:-9/O:-5|CI:1)
alpha-N-acetylglucosaminyltransferase II glucuronyl-N-acetylglucosaminylproteoglycan alpha-1,4-N-acetylglucosaminyltransferase (rxn17574): UDP-N-acetylglucosamine + Heparan-glucuronate-terminal <=> UDP + H+ + Heparan-NAc-glucosaminide. EC 2.4.1.224; MetaCyc 2.4.1.224-RXN; also called UDP-N-acetyl-D-glucosamine:beta-D-glucuronosyl-(1->4)-N-acetyl-alpha-D-glucosaminyl-proteoglycan 4-alpha-N-acetylglucosaminyltransferase; glucuronosyl-N-acetylglucosaminyl-proteoglycan 4-alpha-N-acetylglucosaminyltransferase; not balanced as written (MI:C:-7/H:-9/O:-5|CI:1); obsolete duplicate of rxn17573
alpha-N-acetylglucosaminyltransferase II glucuronyl-N- (rxn27516): UDP-N-acetylglucosamine + beta-D-Glucuronosyl-(1->4)-N-acetyl-alpha-D-glucosaminylproteoglycan + Heparan-glucuronate-terminal <=> UDP + N-Acetyl-alpha-D-glucosaminyl-(1->4)-beta-D-glucuronosyl-(1->4)-N- acetyl-alpha-D-glucosaminylproteoglycan + Heparan-NAc-glucosaminide. EC 2.4.1.224; also called Glucuronosyl-N-acetylglucosaminyl-proteoglycan 4-alpha-N- acetylglucosaminyltransferase; acetylglucosaminylproteoglycan alpha-1,4-N-acetylglucosaminyltransferase; not balanced as written (MI:C:1/H:3/N:1)
unnamed reaction (rxn41173): UDP-N-acetylglucosamine + GlcA-GlcNAc-GlcA-Gal-Gal-Xyl-Protein <=> UDP + H+ + GlcNAc-GlcA-GlcNAc-GlcA-Gal-Gal-Xyl-Core. EC 2.4.1.224; MetaCyc 2.4.1.224-RXN
UDP-alpha-D-glucuronate:N-acetyl-alpha-D-glucosaminyl-(1->4)-beta-D-glucuronosyl-proteoglycan 4-beta-glucuronosyltransferase (rxn07240): UDPglucuronate + N-Acetyl-alpha-D-glucosaminyl-(1->4)-beta-D-glucuronosylproteoglycan <=> UDP + H+ + beta-D-Glucuronosyl-(1->4)-N-acetyl-alpha-D-glucosaminyl-(1->4)- beta-D-glucuronosylproteoglycan. EC 2.4.1.225; KEGG R07335; also called UDP-alpha-D-glucuronate:N-acetyl-alpha-D-glucosaminyl-(1->4)-beta-D-; glucuronosyl-proteoglycan 4-beta-glucuronosyltransferase
N-acetylglucosaminyl-proteoglycan 4-beta-glucuronosyltransferase (rxn17575): UDPglucuronate + Heparan-NAc-glucosaminide <=> UDP + Heparan-glucuronate-terminal. EC 2.4.1.225; MetaCyc 2.4.1.225-RXN; also called N-acetylglucosaminylproteoglycan beta-1,4-glucuronyltransferase; UDP-alpha-D-glucuronate:N-acetyl-alpha-D-glucosaminyl-(1->4)-beta-D-glucuronosyl-proteoglycan 4-beta-glucuronosyltransferase; heparan glucuronyltransferase II; not balanced as written (MI:C:-7/H:-12/N:-1/O:-6|CI:-1)
N-acetylglucosaminyl-proteoglycan 4-beta-glucuronosyltransferase (rxn17576): UDPglucuronate + Heparan-NAc-glucosaminide <=> UDP + Heparan-glucuronate-terminal. EC 2.4.1.225; MetaCyc 2.4.1.225-RXN; also called N-acetylglucosaminylproteoglycan beta-1,4-glucuronyltransferase; UDP-alpha-D-glucuronate:N-acetyl-alpha-D-glucosaminyl-(1->4)-beta-D-glucuronosyl-proteoglycan 4-beta-glucuronosyltransferase; heparan glucuronyltransferase II; not balanced as written (MI:C:-7/H:-12/N:-1/O:-6|CI:-1); obsolete duplicate of rxn17575
unnamed reaction (rxn43750): UDPglucuronate + GlcNAc-GlcA-Gal-Gal-Xyl-Protein <=> UDP + H+. EC 2.4.1.225; MetaCyc 2.4.1.225-RXN; not balanced as written (MI:C:-40/H:-61/N:-2/O:-33/R:-2|CI:1)
alpha-D-glucuronate:N-acetyl-beta-D-galactosaminyl-(1->4)-beta-D-glucuronosyl-proteoglycan 3-beta-glucuronosyltransferase (rxn07241): UDPglucuronate + N-Acetyl-beta-D-galactosaminyl-(1->4)-beta-D- glucuronosylproteoglycan <=> UDP + H+ + beta-D-Glucuronosyl-(1->3)-N-acetyl-beta-D-galactosaminyl-(1->4)- beta-D-glucuronosylproteoglycan. EC 2.4.1.226; KEGG R07336; also called alpha-D-glucuronate:N-acetyl-beta-D-galactosaminyl-(1->4)-beta-D-; glucuronosyl-proteoglycan 3-beta-glucuronosyltransferase
alpha-D-glucuronate:N-acetyl-beta-D-galactosaminyl-(1->4)-beta-D-glucuronosyl-proteoglycan 3-beta-glucuronosyltransferase (rxn17577): UDPglucuronate + GalNAc-chondroitin-dermatan <=> UDP + CPD-8592. EC 2.4.1.226; MetaCyc 2.4.1.226-RXN; also called N-acetylgalactosaminyl-proteoglycan 3-beta-glucuronosyltransferase; UDP-alpha-D-glucuronate:N-acetyl-beta-D-galactosaminyl-(1->4)-beta-D-glucuronosyl-proteoglycan 3-beta-glucuronosyltransferase; chondroitin glucuronyltransferase II; not balanced as written (MI:C:-8/H:-14/N:-1/O:-5|CI:-1)
alpha-D-glucuronate:N-acetyl-beta-D-galactosaminyl-(1->4)-beta-D-glucuronosyl-proteoglycan 3-beta-glucuronosyltransferase (rxn17578): UDPglucuronate + GalNAc-chondroitin-dermatan <=> UDP + CPD-8592. EC 2.4.1.226; MetaCyc 2.4.1.226-RXN; also called N-acetylgalactosaminyl-proteoglycan 3-beta-glucuronosyltransferase; UDP-alpha-D-glucuronate:N-acetyl-beta-D-galactosaminyl-(1->4)-beta-D-glucuronosyl-proteoglycan 3-beta-glucuronosyltransferase; chondroitin glucuronyltransferase II; not balanced as written (MI:C:-8/H:-14/N:-1/O:-5|CI:-1); obsolete duplicate of rxn17577
unnamed reaction (rxn44977): UDPglucuronate + GalNAc-GlcA-Gal-Gal-Xyl-Proteins <=> UDP + H+. EC 2.4.1.226; MetaCyc RXN-16324; not balanced as written (MI:C:-40/H:-61/N:-2/O:-33/R:-2|CI:1)
UDP-N-acetyl-D-glucosamine:undecaprenyl-diphospho-N-acetylmuramoyl-L-alanyl-gamma-D-glutamyl-meso-2,6-diaminopimeloyl-D-alanyl-D-alanine 4-beta-N-acetylglucosaminlytransferase (rxn03408): UDP-N-acetylglucosamine + Undecaprenyl-diphospho-N-acetylmuramoyl-L-alanyl-D-glutamyl-meso-2-6-diaminopimeloyl-D-alanyl-D-alanine <=> UDP + H+ + Undecaprenyl-diphospho-N-acetylmuramoyl--N-acetylglucosamine-L-ala-D-glu-meso-2-6-diaminopimeloyl-D-ala-D-ala. EC 2.4.1.227; KEGG R05032; Rhea 31227, 31228, 31229, 31230; also called UAGPT3; UDP-N-acetylglucosamine-N-acetylmuramyl--pentapeptidepyrophosphoryl-undecaprenolN-acetylglucosaminetransferase; udp-n-acetylglucosamine:n-acetylmuramyl-(pentapeptide) pyrophosphoryl-undecaprenol n-acetylglucosamine transferase
UDP-N-acetyl-D-glucosamine:N-acetyl-alpha-D-muramyl(oyl-L-Ala-gamma-D-Glu-L-Lys-D-Ala-D-Ala)-diphosphoundecaprenol 4-beta-N-acetylglucosaminlytransferase (rxn03933): UDP-N-acetylglucosamine + MurAc(oyl-L-Ala-D-gamma-Glu-L-Lys-D-Ala-D-Ala)-diphospho- undecaprenol <=> UDP + H+ + Undecaprenyl-diphospho-N-acetylmuramoyl-(N-acetylglucosamine)-L-alanyl-gamma-D-glutamyl-L-lysyl-D-alanyl-D-alanine. EC 2.4.1.227; KEGG R05662; BiGG UAGPT2; Rhea 23192, 23193, 23194, 23195; also called UDP-N-acetylglucosamine-N-acetylmuramyl-(pentapeptide)pyrophosphoryl-undecaprenol N-acetylglucosamine transferase
UDP-N-acetyl-D-glucosamine:N-acetylmuramoyl-L-alanyl-D-glutamyl-meso-2,6-diaminopimelyl-D-alanyl-D-alanine-diphosphoundecaprenol 4-beta-N-acetylglucosaminlytransferase (rxn20238): UDP-N-acetylglucosamine + Undecaprenyl-diphospho-N-acetylmuramoyl-L-alanyl-D-glutamyl-meso-2-6-diaminopimeloyl-D-alanyl-D-alanine <=> UDP + H+ + GlcNAc-(1->4)-MurNAc-pentapeptide-diphosphoundecaprenol. EC 2.4.1.227; MetaCyc NACGLCTRANS-RXN; BiGG UAGPT3; also called UDP-N-acetylglucosamine-N-acetylmuramyl-(pentapeptide)pyrophosphoryl-undecaprenol N-acetylglucosamine transferase
UDP-N-acetyl-D-glucosamine:N-acetylmuramoyl-L-alanyl-D-glutamyl-meso-2,6-diaminopimelyl-D-alanyl-D-alanine-diphosphoundecaprenol 4-beta-N-acetylglucosaminlytransferase (rxn20239): UDP-N-acetylglucosamine + Undecaprenyl-diphospho-N-acetylmuramoyl-L-alanyl-D-glutamyl-meso-2-6-diaminopimeloyl-D-alanyl-D-alanine <=> UDP + H+ + GlcNAc-(1->4)-MurNAc-pentapeptide-diphosphoundecaprenol. EC 2.4.1.227; MetaCyc NACGLCTRANS-RXN; BiGG UAGPT3; also called UDP-N-acetylglucosamine-N-acetylmuramyl-(pentapeptide)pyrophosphoryl-undecaprenol N-acetylglucosamine transferase; obsolete duplicate of rxn20238
RXN-11029.c (rxn21323): UDP-N-acetylglucosamine + N-acetylmuramoyl-pentapeptide-diphospho-decaprenol <=> UDP + H+ + GlcNAc-(1->4)-MurNAc-pentapeptide-diphospho-decaprenol. EC 2.4.1.227; MetaCyc RXN-11029
RXN-11346.c (rxn21657): UDP-N-acetylglucosamine + N-acetylmuramoyl-L-alanyl-gamma-D-glutamyl-L-lysyl- D-alanyl-diphosphoundecaprenol <=> UDP + H+ + N-acetylmuramoyl-L-alanyl-D-glutamyl-L-lysyl-D-alanine-diphosphoundecaprenyl-N-acetylglucosamine. EC 2.4.1.227; MetaCyc RXN-11346
UDP-N-acetyl-D-glucosamine:N-acetyl-alpha-D-muramyl(oyl-L-Ala-gamma-D-Glu-L-Lys-D-Ala-D-Ala)-diphosphoundecaprenol beta-1,4-N-acetylglucosaminlytransferase (rxn25276): UDP-N-acetylglucosamine + N-acetylmuramoyl-L-alanyl-gamma-D-glutamyl-L-lysyl- D-alanyl-D-alanine-diphosphoundecaprenol <=> UDP + H+ + GlcNAc-(1->4)-MurNAc(oyl-L-Ala-gamma-D-Glu-L-Lys-D-Ala-D-Ala)-diphosphoundecaprenol. EC 2.4.1.227; MetaCyc RXN-8976; also called MurG transferase; UDP-N-acetyl-D-glucosamine:N-acetyl-alpha-D-muramyl(oyl-L-Ala-gamma-D-Glu-L-Lys-D-Ala-D-Ala)-diphosphoundecaprenol 4-beta-N-acetylglucosaminlytransferase; undecaprenyldiphospho-muramoylpentapeptide beta-N-acetylglucosaminyltransferase
UDP-N-acetyl-D-glucosamine:N-acetyl-alpha-D-muramyl(oyl-L-Ala-gamma-D-Glu-L-Lys-D-Ala-D-Ala)-diphosphoundecaprenol beta-1,4-N-acetylglucosaminlytransferase (rxn25277): UDP-N-acetylglucosamine + N-acetylmuramoyl-L-alanyl-gamma-D-glutamyl-L-lysyl- D-alanyl-D-alanine-diphosphoundecaprenol <=> UDP + H+ + GlcNAc-(1->4)-MurNAc(oyl-L-Ala-gamma-D-Glu-L-Lys-D-Ala-D-Ala)-diphosphoundecaprenol. EC 2.4.1.227; MetaCyc RXN-8976; also called MurG transferase; UDP-N-acetyl-D-glucosamine:N-acetyl-alpha-D-muramyl(oyl-L-Ala-gamma-D-Glu-L-Lys-D-Ala-D-Ala)-diphosphoundecaprenol 4-beta-N-acetylglucosaminlytransferase; undecaprenyldiphospho-muramoylpentapeptide beta-N-acetylglucosaminyltransferase; obsolete duplicate of rxn25276
UDP-N-acetyl-D-glucosamine:N-acetylmuramoyl-pentapeptide-diphosphoundecaprenol 4-beta-N-acetylglucosaminlytransferase (rxn28488): UDP-N-acetylglucosamine + NAcMur-Peptide-Undecaprenols <=> UDP + H+ + NAcMur-Peptide-NAcGlc-Undecaprenols. EC 2.4.1.227; MetaCyc RXN-22615
UDP-galactose:lactosylceramide 4II-alpha-D-galactosyltransferase (rxn02491): UDP-galactose + LacCer <=> UDP + H+ + Trihexosylceramide. EC 2.4.1.228; KEGG R03486; also called UDP-alpha-D-galactose:beta-D-galactosyl-(1->4)-D-glucosyl-(1<->1)-ceramide 4II-alpha-D-galactosyltransferase
UDP-galactose:lactosylceramide 4II-alpha-D-galactosyltransferase (rxn17579): UDP-galactose + Lactosyl-Ceramides <=> UDP + H+ + Trihexosylceramide. EC 2.4.1.228; MetaCyc 2.4.1.228-RXN; also called Galbeta1-4Glcbeta1-Cer alpha1,4-galactosyltransferase; UDP-galactose:beta-D-galactosyl-(1->4)-D-glucosyl(1&harr,1)ceramide 4II-alpha-D-galactosyltransferase; UDP-galactose:beta-D-galactosyl-(1->4)-D-glucosyl-(1&harr,1)-ceramide 4II-alpha-D-galactosyltransferase; globotriaosylceramide/CD77 synthase
unnamed reaction (rxn46504): Lactosyl-Ceramides + UDP-D-galactopyranose <=> UDP + H+ + Trihexosylceramide. EC 2.4.1.228; MetaCyc 2.4.1.228-RXN
[Skp1-protein]-hydroxyproline N-acetylglucosaminyltransferase (rxn17580): UDP-N-acetylglucosamine + Protein-hydroxyprolines <=> UDP + H+ + CPD-6242. EC 2.4.1.229; MetaCyc 2.4.1.229-RXN; also called Skp1-HyPro GlcNAc-transferase; UDP-GlcNAc:Skp1-hydroxyproline GlcNAc-transferase; UDP-GlcNAc:hydroxyproline polypeptide GlcNAc-transferase; UDP-N-acetyl-D-glucosamine:[Skp1-protein]-hydroxyproline N-acetyl-D-glucosaminyl-transferase
2-alpha-D-glucosyl-D-glucose:phosphate beta-D-glucosyltransferase (rxn05025): Phosphate + 2-alpha-D-Glucosyl-D-glucose <=> D-Glucose + beta-D-Glucose 1-phosphate. EC 2.4.1.230; dG'0 2.0 +/- 0.6 kcal/mol (eQuilibrator); KEGG R07264; MetaCyc 2.4.1.230-RXN; Rhea 11176, 11177, 11178, 11179
2-alpha-D-glucosyl-D-glucose:phosphate beta-D-glucosyltransferase (rxn15664): Phosphate + 2-alpha-D-Glucosyl-D-glucose <=> beta-D-Glucose + beta-D-Glucose 1-phosphate. EC 2.4.1.230; dG'0 2.1 +/- 0.5 kcal/mol (eQuilibrator); KEGG R07264
2-alpha-D-glucosyl-D-glucose:phosphate beta-D-glucosyltransferase (rxn15665): Phosphate + 2-alpha-D-Glucosyl-D-glucose <=> beta-D-Glucose 1-phosphate + alpha-D-Glucose. EC 2.4.1.230; dG'0 2.1 +/- 0.5 kcal/mol (eQuilibrator); KEGG R07264; MetaCyc 2.4.1.230-RXN; also called kojibiose phosphorylase
unnamed reaction (rxn43770): Phosphate + 2-O-alpha-D-glucosyl trehalose <=> beta-D-Glucose 1-phosphate + TRHL. EC 2.4.1.230; MetaCyc RXN-15358
alpha,alpha-trehalose:phosphate alpha-D-glucosyltransferase (rxn05026): Phosphate + TRHL <=> D-Glucose + Glucose-1-phosphate. EC 2.4.1.231; dG'0 1.3 +/- 0.6 kcal/mol (openTECR); KEGG R07265; MetaCyc RXN-4441; also called alpha,alpha-trehalose phosphorylase (configuration-retaining); trehalose phosphorylase[ambiguous]
alpha,alpha-trehalose:phosphate alpha-D-glucosyltransferase (rxn39802): Phosphate + TRHL <=> Glucose-1-phosphate + alpha-D-Glucose. EC 2.4.1.231; dG'0 1.3 +/- 0.6 kcal/mol (openTECR); KEGG R07265; MetaCyc RXN-4441; Rhea 16257, 16258, 16259, 16260
glycolipid 6-alpha-mannosyltransferase (rxn17581): GDP-mannose + Lipid-linked-mannosyl-oligos <=> Lipid-linked-16-mannosyl-mannose-oligos. EC 2.4.1.232; MetaCyc 2.4.1.232-RXN; also called GDP-mannose:glycolipid 1,6-alpha-D-mannosyltransferase; GDP-mannose:oligosaccharide 1,6-alpha-D-mannosyltransferase; GDP-mannose:oligosaccharide 6-alpha-D-mannosyltransferase; alpha-1,6-mannosyltransferase; not balanced as written (CPDFORMERROR)
unnamed reaction (rxn44244): GDP-mannose + Man8GlcNAc2-protein-A123B13 <=> GDP + H+ + Man-16-Man8GlcNAc2-proteins. EC 2.4.1.232; MetaCyc 2.4.1.232-RXN
UDP-galactose:kaempferol 3-O-beta-D-galactosyltransferase (rxn04623): UDP-galactose + Luteolin => UDP + H+ + Trifolin. EC 2.4.1.234; dG'0 -17.2 +/- 0.6 kcal/mol (eQuilibrator); KEGG R06808; MetaCyc 2.4.1.234-RXN; also called F3GalTase; kaempferol 3-O-galactosyltransferase
unnamed reaction (rxn45314): Kaempferol + UDP-D-galactopyranose => UDP + H+ + Trifolin. EC 2.4.1.234; dG'0 -18.4 +/- 0.4 kcal/mol (eQuilibrator); MetaCyc 2.4.1.234-RXN; Rhea 15709, 15710, 15711, 15712
UDP-L-rhamnose:flavanone-7-O-glucoside 2''-O-alpha-L-rhamnosyltransferase (rxn04635): UDP-L-rhamnose + Prunin <=> UDP + H+ + Naringin. EC 2.4.1.236; dG'0 -2.1 +/- 0.5 kcal/mol (eQuilibrator); KEGG R06820; MetaCyc RXN-5002; also called 2''-O-beta-L-rhamnosyltransferase; UDP-L-rhamnose:flavanone-7-O-glucoside; flavanone 7-O-glucoside 2''-O-beta-L-rhamnosyltransferase
UDP-L-rhamnose:apigenin 7-O-beta-D-glucoside 2''-O-beta-L-rhamnosyltransferase (rxn04641): UDP-L-rhamnose + Cosmetin <=> UDP + H+ + Rhoifolin. EC 2.4.1.236; dG'0 -2.7 +/- 0.5 kcal/mol (eQuilibrator); KEGG R06826; MetaCyc RXN-9699; also called 2''-O-beta-L-rhamnosyltransferase; UDP-L-rhamnose:apigenin 7-O-beta-D-glucoside; flavanone 7-O-glucoside 2''-O-beta-L-rhamnosyltransferase
UDP-L-rhamnose:luteolin-7-O-beta-D-glucoside 2''-O-alpha-L-rhamnosyltransferase (rxn04644): UDP-L-rhamnose + Luteolin 7-O-glucoside => UDP + 2 H+ + Scolymoside. EC 2.4.1.236; KEGG R06829; MetaCyc RXN-5004; also called 2''-O-beta-L-rhamnosyltransferase; UDP-L-rhamnose:flavanone-7-O-glucoside; flavanone 7-O-glucoside 2''-O-beta-L-rhamnosyltransferase
UDP-L-rhamnose:flavanone-7-O-glucoside 2''-O-beta-L-rhamnosyltransferase (rxn05078): UDP-L-rhamnose + Flavanone 7-O-glucoside <=> UDP + H+ + Flavanone 7-O-[beta-L-rhamnosyl-(1->2)-beta-D-glucoside]. EC 2.4.1.236; dG'0 -2.1 +/- 0.5 kcal/mol (eQuilibrator); KEGG R07337; Rhea 15473, 15474, 15475, 15476; also called 2''-O-beta-L-rhamnosyltransferase; UDP-L-rhamnose:flavanone-7-O-glucoside